Organisms with evidence: Pseudomonas aeruginosa, Ectocarpus siliculosus, Laminaria digitata, Azotobacter vinelandii
Source: MetaCyc
The source copy stores no step order; order and directions below are inferred from shared metabolites.

Reaction steps:
1. GDP-α-D-mannose + 2 NAD+ + H2O => 3 H+ + GDP-α-D-mannuronate + 2 NADH (EC 1.1.1.132)
   enzyme: GDP-mannose 6-dehydrogenase [Pseudomonas aeruginosa], encoded by algD (PA3540)
   enzyme: GDP-mannose 6-dehydrogenase [Ectocarpus siliculosus], encoded by ALGD2 (D7FM80); inhibited by Cu2+, p-chloromercuribenzoate
   enzyme: GDP-mannose dehydrogenase, gene not recorded
2. GDP-α-D-mannuronate => mannuronan + GDP + H+ (EC 2.4.1.33)
   enzyme: mannuronosyl transferase [Pseudomonas aeruginosa], encoded by alg44 (PA3542) + alg8 (PA3541); activated by cyclic di-3',5'-guanylate
3. mannuronan => mannuronan [out]
   enzyme: polymannuronate transporter, gene not recorded
4. mannuronan => alginate (EC 5.1.3.37)
   enzyme: mannuronan C-5 epimerase [Laminaria digitata], encoded by epi (Q7XAK1)
   enzyme: mannuronan C5 epimerase [Pseudomonas aeruginosa], encoded by algG (PA3545)
   enzyme: mannuronan C5 epimerase [Azotobacter vinelandii], encoded by AlgE4 (Q44493)
   follows step 2
5. an acetylated acetyl acceptor donor => an acetylated acetyl acceptor donor [out]
   enzyme: acetyl donor transporter, gene not recorded
6. alginate + an acetylated acetyl acceptor donor => acetylated alginate + a non-acetylated acetyl acceptor donor
   enzyme: alginate O-acetylase [Pseudomonas aeruginosa], encoded by algF (PA3550) + algJ (PA3549), algX
   follows step 4
7. acetylated alginate => acetylated alginate [out]
   enzyme: acetylated alginate export, gene not recorded

Genes (10): algD, ALGD2, alg44, alg8, epi, algG, AlgE4, algF, algJ, algX

The pathway described above is: alginate biosynthesis II (bacterial)

Identifier: PWY-6082
Synonyms: bacterial alginate biosynthesis
Pathway class: Alginate Biosynthesis
Expected taxonomic range: Bacteria
Key reactions: mannuronan C-5 epimerase
